IAA-Asp (cpd27275) in ModelSEED biochemistry

formula C14H12N2O5, charge -2, mass 290.0; SMILES O=C([O-])C[C@H](NC(=O)Cc1c[nH]c2ccccc12)C(=O)[O-]; InChIKey VAFNMNRKDDAKRM-NSHDSACASA-L

Synonyms: (2S)-2-[2-(1H-indol-3-yl)acetamido]butanedioate; (indol-3-yl)acetyl-L-aspartate; N-(indole-3-acetyl)aspartate(2-); indole-3-acetyl-Asp; indole-3-acetyl-L-aspartate; indole-3-acetyl-aspartate; indole-3-acetyl-aspartate(2-); indole-3-acetyl-aspartic acid

MetaCyc INDOLE-3-ACETYL-ASP; ChEBI 133482

Formed in:
- ATP + L-Aspartate + Indoleacetate <=> PPi + AMP + H+ + IAA-Asp (rxn23822, EC 6.3.-.-)
- L-Aspartate + Indoleacetate <=> H2O + IAA-Asp (rxn30813)
- (nothing) => IAA-Asp (rxn41433)
Consumed in:
- IAA-Asp => 2-oxindole-3-acetyl-asp (rxn23843)
- Glucosylated-Glucose-Acceptors + IAA-Asp <=> IAA-Asp-N-Glc + Non-Glucosylated-Glucose-Acceptors (rxn25352, EC 2.4.1.-)
- H2O + IAA-Asp => 2 H+ + 2-oxindole-3-acetyl-asp (rxn33013)
- Glucosylated-Glucose-Acceptors + IAA-Asp <=> IAA-Asp-N-Glc (rxn47062)